# HdiR regulon

Organism: Streptococcus uberis 0140J
Source: CollecTF

Repressed targets (4):
Operon SUB0899 to SUB0896
  - SUB0899: site TTAGTAAAGTTATAACTTTACTAAA at NC_012004.1:880313-880337, EMSA, Northern blot, Visual sequence inspection, PMID 17513475
  - SUB0898
  - SUB0897
  - SUB0896

Regulator gene: B9DUC0
